Relations between molecules in a Homo sapiens pathway from PathBank.
The pairs below are inferred automatically from reactions and complexes. Any citations are for those, not for the pair itself.

Each of ADH1A, HAAO catalyses a step that precedes the step catalysed by COMT.
ALDH3A1 catalyses a step that precedes the step catalysed by COMT [PMID 1847521, 2071588, 11306106].
AOC1 catalyses a step that precedes the step catalysed by ALDH3A1 [PMID 2071588, 8920635, 9653080, 10344773, 11306106, 12072962 and 1 more].
COMT catalyses a step that precedes the step catalysed by MAOA [PMID 1847521, 3996536, 4398930, 7057187, 8515683, 8920635 and 8 more].
DBH catalyses a step that precedes the step catalysed by COMT [PMID 567644, 14416204, 17880176]; MAOA [PMID 567644, 8920635, 9653080, 11812236, 14416204, 15035803]; PNMT [PMID 567644, 11900856, 13863458, 14416204].
DCT catalyses a step that precedes the step catalysed by TYR [PMID 11171088].
DDC catalyses a step that precedes the step catalysed by AOC1; DBH [PMID 567644, 4091266, 14416204]; MAOA [PMID 1540578, 2590185, 2764901, 4091266, 6408492, 8211186 and 3 more].
GOT1 catalyses a step that precedes the step catalysed by TAT [PMID 6128088, 7460273, 7999802, 27827456].
GSTZ1 catalyses a step that precedes the step catalysed by FAH [PMID 1998338, 2195095, 5027618, 8364576, 9396740, 10373324 and 5 more].
HGD catalyses a step that precedes the step catalysed by GSTZ1 [PMID 8782815, 9396740, 10373324, 10876237, 11327815, 12852784 and 4 more].
HPD catalyses a step that precedes the step catalysed by HGD [PMID 3037254, 5487549, 8782815, 9728330, 10876237, 10942115 and 8 more].
MAOA catalyses a step that precedes the step catalysed by ADH1A [PMID 3466164, 8920635, 9653080, 15035803]; ALDH3A1 [PMID 2071588, 3753983, 4156831, 6422947, 8255365, 8920635 and 9 more].
PNMT catalyses a step that precedes the step catalysed by COMT [PMID 11900856, 13863458, 17880176]; MAOA [PMID 8920635, 9653080, 15035803].
TAT catalyses a step that precedes the step catalysed by DDC, MIF; GOT1 [PMID 6128088, 7460273, 7999802, 27827456]; HPD [PMID 3037254, 5487549, 6128088, 7999802, 9728330, 10942115 and 7 more].
TYR catalyses a step that precedes the step catalysed by DBH.
Each of 3,4-dihydroxyphenylethyleneglycol, 3,4-dihydroxymandelic acid, (3,4-dihydroxyphenyl)acetic acid is consumed under control of COMT [PMID 11160877].
Each of Thuringione, N(2)-[4-(indol-3-yl)butanoyl]-L-glutamine, 3-Methoxytyramine is consumed under control of MAOA.
5,6,7,8-tetrahydrobiopterin is consumed under control of DDC.
Each of water, 4-fumarylacetoacetic acid is consumed under control of FAH.
dioxygen is consumed under control of DBH, HGD, HPD.
S-adenosyl-L-methionine is consumed under control of PNMT.
tyramine is consumed under control of AOC1, TYR; MAOA [PMID 10647887, 21405131].
L-dopa is consumed under control of DDC; TYR [PMID 5294951, 23053666].
L-dopachrome is consumed under control of DCT, TYR.
4-hydroxyphenylpyruvic acid is consumed under control of HPD, MIF, TAT.
L-glutamic acid is consumed under control of TAT.
L-aspartic acid is consumed under control of GOT1.
L-tyrosine is consumed under control of DDC; TAT [PMID 1973834].
dopamine is consumed under control of COMT [PMID 11160877]; DBH; MAOA [PMID 26721607].
(R)-noradrenaline is consumed under control of COMT [PMID 11160877]; MAOA [PMID 10647887, 18361446, 21405131]; PNMT.
5,6-dihydroxyindole-2-carboxylic acid is consumed under control of TYR.
5,6-dihydroxyindole is consumed under control of TYR [PMID 1429711, 3089298, 7813420, 9758418, 16965273, 17083485 and 2 more].
3,4-dihydroxymandelaldehyde is consumed under control of ADH1A [PMID 3466164]; ALDH3A1 [PMID 10424772, 12616643].
3-methoxy-4-hydroxyphenylglycolaldehyde is consumed under control of ALDH3A1.
3,4-dihydroxyphenylacetaldehyde is consumed under control of HAAO.
(4-hydroxy-3-methoxyphenyl)acetaldehyde is consumed under control of ALDH3A1 [PMID 6422947, 9732974].
guaiacol is consumed under control of COMT.
(R)-adrenaline is consumed under control of COMT [PMID 10064789, 11160877]; MAOA.
L-ascorbic acid is consumed under control of DBH.
2-oxoglutaric acid is consumed under control of GOT1, TAT.
homogentisic acid is consumed under control of HGD.
4-maleylacetoacetic acid is consumed under control of GSTZ1.
3,4-dihydroxyphenylethyleneglycol is used to produce Vanylglycol, catechol.
Each of Thuringione, N(2)-[4-(indol-3-yl)butanoyl]-L-glutamine is used to produce 3-methoxy-4-hydroxyphenylglycolaldehyde, ammonia, hydrogen peroxide.
5,6,7,8-tetrahydrobiopterin is used to produce 4a-hydroxytetrahydrobiopterin [PMID 2575455, 8101641, 8889590, 9450897, 9642259, 9920892 and 5 more]; dopamine.
Each of water, 4-fumarylacetoacetic acid is used to produce acetoacetic acid, fumaric acid.
dioxygen is used to produce (R)-noradrenaline, 4-maleylacetoacetic acid, carbon dioxide, dehydroascorbic acid, homogentisic acid, water.
S-adenosyl-L-methionine is used to produce S-adenosyl-L-homocysteine [PMID 1528988, 1594447, 1847521, 1965190, 2001229, 2403362 and 29 more]; (R)-adrenaline.
tyramine is used to produce (4-hydroxy-3-methoxyphenyl)acetaldehyde, L-dopa, dopamine; ammonia, hydrogen peroxide [PMID 4016087, 17400359, 19588076].
L-dopa is used to produce 4a-hydroxytetrahydrobiopterin, dopamine; L-dopaquinone [PMID 5294951, 10903891].
L-dopachrome is used to produce 5,6-dihydroxyindole, 5,6-dihydroxyindole-2-carboxylic acid.
4-hydroxyphenylpyruvic acid is used to produce 2-hydroxy-3-(4-hydroxyphenyl)prop-2-enoic acid, 2-oxoglutaric acid, L-tyrosine, carbon dioxide, homogentisic acid.
L-glutamic acid is used to produce 2-oxoglutaric acid, L-tyrosine.
L-dopaquinone is used to produce leucodopachrome [PMID 5294951, 16743827, 18435614, 18920770].
L-aspartic acid is used to produce L-glutamic acid, oxaloacetic acid.
L-tyrosine is used to produce 4-hydroxyphenylpyruvic acid, L-glutamic acid, tyramine.
dopamine is used to produce (R)-noradrenaline, 3,4-dihydroxyphenylacetaldehyde, 3-Methoxytyramine, ammonia, catechol, dehydroascorbic acid, hydrogen peroxide, water.
(R)-noradrenaline is used to produce (R)-adrenaline, 3,4-dihydroxymandelaldehyde, S-adenosyl-L-homocysteine, Thuringione, ammonia, catechol, hydrogen peroxide.
Each of 5,6-dihydroxyindole-2-carboxylic acid, indole-5,6-quinone is used to produce Melanin.
5,6-dihydroxyindole is used to produce indole-5,6-quinone.
3,4-dihydroxymandelic acid is used to produce Vanillylmandelic acid, catechol.
3,4-dihydroxymandelaldehyde is used to produce 3,4-dihydroxyphenylethyleneglycol [PMID 3466164]; 3,4-dihydroxymandelic acid [PMID 3466164, 10424772, 11790142, 11958479, 12604221, 12616643].
3-methoxy-4-hydroxyphenylglycolaldehyde is used to produce Vanillylmandelic acid.
3,4-dihydroxyphenylacetaldehyde is used to produce (3,4-dihydroxyphenyl)acetic acid.
(4-hydroxy-3-methoxyphenyl)acetaldehyde is used to produce 4-hydroxyphenylacetic acid; homovanillic acid [PMID 1898068, 6422947, 9732974, 17379813, 18621017].
guaiacol is used to produce 3-Methoxytyramine, N(2)-[4-(indol-3-yl)butanoyl]-L-glutamine, Thuringione, Vanillylmandelic acid, Vanylglycol, catechol, homovanillic acid.
(R)-adrenaline is used to produce 3,4-dihydroxymandelaldehyde, N(2)-[4-(indol-3-yl)butanoyl]-L-glutamine, catechol, hydrogen peroxide, methylamine.
L-ascorbic acid is used to produce (R)-noradrenaline, dehydroascorbic acid, water.
2-oxoglutaric acid is used to produce 4-hydroxyphenylpyruvic acid, L-glutamic acid, oxaloacetic acid.
(3,4-dihydroxyphenyl)acetic acid is used to produce catechol, homovanillic acid.
homogentisic acid is used to produce 4-maleylacetoacetic acid.
4-maleylacetoacetic acid is used to produce 4-fumarylacetoacetic acid.
leucodopachrome is used to produce L-dopachrome.
3-Methoxytyramine is used to produce (4-hydroxy-3-methoxyphenyl)acetaldehyde, ammonia, hydrogen peroxide.
ADH1A controls production of 3,4-dihydroxyphenylethyleneglycol [PMID 3466164].
ALDH3A1 controls production of 4-hydroxyphenylacetic acid, Vanillylmandelic acid; 3,4-dihydroxymandelic acid [PMID 10424772, 12616643]; homovanillic acid [PMID 6422947, 9732974].
AOC1 controls production of ammonia [PMID 19764817]; hydrogen peroxide [PMID 2051998, 3111885, 7040832, 8144586, 8920635, 9119395 and 11 more]; (4-hydroxy-3-methoxyphenyl)acetaldehyde.
COMT controls production of 3-Methoxytyramine, N(2)-[4-(indol-3-yl)butanoyl]-L-glutamine, Thuringione, Vanillylmandelic acid, Vanylglycol, catechol; homovanillic acid [PMID 1847521, 13416264].
DBH controls production of (R)-noradrenaline, dehydroascorbic acid, water.
DCT controls production of 5,6-dihydroxyindole-2-carboxylic acid.
DDC controls production of 4a-hydroxytetrahydrobiopterin, dopamine, tyramine.
FAH controls production of acetoacetic acid, fumaric acid.
GOT1 controls production of L-glutamic acid, oxaloacetic acid.
GSTZ1 controls production of 4-fumarylacetoacetic acid.
HAAO controls production of (3,4-dihydroxyphenyl)acetic acid.
HGD controls production of 4-maleylacetoacetic acid.
HPD controls production of carbon dioxide, homogentisic acid.
MAOA controls production of ammonia [PMID 4398930, 6408492, 8211186, 8515683]; hydrogen peroxide [PMID 2764901, 3996536, 4156831, 4398930, 6408492, 8211186 and 12 more]; methylamine; 3,4-dihydroxymandelaldehyde [PMID 8211186, 8920635, 9653080, 15035803]; 3-methoxy-4-hydroxyphenylglycolaldehyde [PMID 3996536, 8920635, 9653080, 15035803]; 3,4-dihydroxyphenylacetaldehyde [PMID 8920635, 9653080, 11812236, 15035803]; (4-hydroxy-3-methoxyphenyl)acetaldehyde [PMID 10867119].
MIF controls production of 2-hydroxy-3-(4-hydroxyphenyl)prop-2-enoic acid.
PNMT controls production of (R)-adrenaline, S-adenosyl-L-homocysteine.
TAT controls production of 2-oxoglutaric acid, 4-hydroxyphenylpyruvic acid, L-glutamic acid; L-tyrosine [PMID 1973834].
TYR controls production of L-dopa [PMID 5294951]; L-dopaquinone [PMID 4853153, 5294951, 6766744, 9770375, 11812790, 12028586 and 4 more]; 5,6-dihydroxyindole, Melanin, dopamine, indole-5,6-quinone.
Each of 3,4-dihydroxyphenylethyleneglycol, (R)-noradrenaline, 3,4-dihydroxymandelic acid reacts with guaiacol.
5,6,7,8-tetrahydrobiopterin reacts with L-dopa.
water reacts with 4-fumarylacetoacetic acid.
dioxygen reacts with 4-hydroxyphenylpyruvic acid, L-ascorbic acid, dopamine, homogentisic acid.
S-adenosyl-L-methionine reacts with (R)-noradrenaline.
4-hydroxyphenylpyruvic acid reacts with L-glutamic acid.
Each of L-aspartic acid, L-tyrosine reacts with 2-oxoglutaric acid.
dopamine reacts with L-ascorbic acid, guaiacol.
guaiacol reacts with (3,4-dihydroxyphenyl)acetic acid, (R)-adrenaline.

Genes (18): ADH1A, ALDH3A1, AOC1, COMT, DBH, DCT, DDC, FAH, GOT1, GSTZ1, HAAO, HGD, HPD, MAOA, MIF, PNMT, TAT, TYR
Small molecules (52): (3,4-dihydroxyphenyl)acetic acid; (4-hydroxy-3-methoxyphenyl)acetaldehyde; (R)-adrenaline; (R)-noradrenaline; 2-hydroxy-3-(4-hydroxyphenyl)prop-2-enoic acid; 2-oxoglutaric acid; 3,4-dihydroxymandelaldehyde; 3,4-dihydroxymandelic acid; 3,4-dihydroxyphenylacetaldehyde; 3,4-dihydroxyphenylethyleneglycol; 3-Methoxytyramine; 3-methoxy-4-hydroxyphenylglycolaldehyde; 4-fumarylacetoacetic acid; 4-hydroxyphenylacetic acid; 4-hydroxyphenylpyruvic acid; 4-maleylacetoacetic acid; 4a-hydroxytetrahydrobiopterin; 5,6,7,8-tetrahydrobiopterin; 5,6-dihydroxyindole; 5,6-dihydroxyindole-2-carboxylic acid; L-ascorbic acid; L-aspartic acid; L-dopa; L-dopachrome; L-dopaquinone; L-glutamic acid; L-tyrosine; Melanin; N(2)-[4-(indol-3-yl)butanoyl]-L-glutamine; S-adenosyl-L-homocysteine; S-adenosyl-L-methionine; Thuringione; Vanillylmandelic acid; Vanylglycol; acetoacetic acid; ammonia; carbon dioxide; catechol; dehydroascorbic acid; dioxygen; dopamine; fumaric acid; guaiacol; homogentisic acid; homovanillic acid; hydrogen peroxide; indole-5,6-quinone; leucodopachrome; methylamine; oxaloacetic acid; tyramine; water

Pathway: Hawkinsinuria